One subsystem of Feist2007_EcMetabol_flux1 (BioModels MODEL3023609334), a genome-scale metabolic model of Escherichia coli: 42 reactions and 15 genes.

1. acyl CoA dehydrogenase octadecanoyl CoA, EC 1.3.99.3
   FAD + Stearoyl CoA n C180CoA ⇌ FADH2 + trans Octadec 2 enoyl CoA  (cytosol)
   Genes: fadE [b0221]

2. 3 hydroxyacyl CoA dehydratase 3 hydroxyoctadecanoyl CoA, EC 4.2.1.17
   S 3 Hydroxyoctadecanoyl CoA ⇌ H2O + trans Octadec 2 enoyl CoA  (cytosol)
   Genes: fadB [b3846] or fadJ [b2341]

3. 3 hydroxyacyl CoA dehydratase 3 hydroxybutanoyl CoA, EC 4.2.1.17
   S 3 Hydroxybutanoyl CoA ⇌ Crotonoyl CoA + H2O  (cytosol)
   Genes: fadB [b3846] or fadJ [b2341]

4. acyl CoA dehydrogenase butanoyl CoA, EC 1.3.99.2
   Butanoyl CoA + FAD ⇌ Crotonoyl CoA + FADH2  (cytosol)
   Genes: fadE [b0221]

5. 3 hydroxyacyl CoA dehydratase 3 hydroxyhexanoyl CoA, EC 4.2.1.17
   S 3 Hydroxyhexanoyl CoA ⇌ H2O + trans Hex 2 enoyl CoA  (cytosol)
   Genes: fadB [b3846] or fadJ [b2341]

6. acyl CoA dehydrogenase hexanoyl CoA, EC 1.3.99.3
   FAD + Hexanoyl CoA n C60CoA ⇌ FADH2 + trans Hex 2 enoyl CoA  (cytosol)
   Genes: fadE [b0221]

7. 3 hydroxyacyl CoA dehydratase 3 hydroxyoctanoyl CoA, EC 4.2.1.17
   S 3 Hydroxyoctanoyl CoA ⇌ H2O + trans Oct 2 enoyl CoA  (cytosol)
   Genes: fadJ [b2341] or fadB [b3846]

8. acyl CoA dehydrogenase octanoyl CoA, EC 1.3.99.3
   FAD + Octanoyl CoA n C80CoA ⇌ FADH2 + trans Oct 2 enoyl CoA  (cytosol)
   Genes: fadE [b0221]

9. 3 hydroxyacyl CoA dehydratase 3 hydroxydecanoyl CoA, EC 4.2.1.17
   S 3 Hydroxydecanoyl CoA ⇌ trans Dec 2 enoyl CoA + H2O  (cytosol)
   Genes: fadB [b3846] or fadJ [b2341]

10. acyl CoA dehydrogenase decanoyl CoA, EC 1.3.99.3
   Decanoyl CoA n C100CoA + FAD ⇌ trans Dec 2 enoyl CoA + FADH2  (cytosol)
   Genes: fadE [b0221]

11. 3 hydroxyacyl CoA dehydratase 3 hydroxydodecanoyl CoA, EC 4.2.1.17
   S 3 Hydroxydodecanoyl CoA ⇌ trans Dodec 2 enoyl CoA + H2O  (cytosol)
   Genes: fadB [b3846] or fadJ [b2341]

12. acyl CoA dehydrogenase dodecanoyl CoA, EC 1.3.99.3
   Dodecanoyl CoA n C120CoA + FAD ⇌ trans Dodec 2 enoyl CoA + FADH2  (cytosol)
   Genes: fadE [b0221]

13. 3 hydroxyacyl CoA dehydratase 3 hydroxytetradecanoyl CoA, EC 4.2.1.17
   S 3 Hydroxytetradecanoyl CoA ⇌ H2O + trans Tetradec 2 enoyl CoA  (cytosol)
   Genes: fadB [b3846] or fadJ [b2341]

14. acyl CoA dehydrogenase tetradecanoyl CoA, EC 1.3.99.3
   FAD + Tetradecanoyl CoA n C140CoA ⇌ FADH2 + trans Tetradec 2 enoyl CoA  (cytosol)
   Genes: fadE [b0221]

15. 3 hydroxyacyl CoA dehydratase 3 hydroxyhexadecanoyl CoA, EC 4.2.1.17
   S 3 Hydroxyhexadecanoyl CoA ⇌ H2O + trans Hexadec 2 enoyl CoA  (cytosol)
   Genes: fadB [b3846] or fadJ [b2341]

16. acyl CoA dehydrogenase hexadecanoyl CoA, EC 1.3.99.3
   FAD + Palmitoyl CoA n C160CoA ⇌ FADH2 + trans Hexadec 2 enoyl CoA  (cytosol)
   Genes: fadE [b0221]

17. 3 hydroxyacyl CoA dehydrogenase acetoacetyl CoA, EC 1.1.1.35
   S 3 Hydroxybutanoyl CoA + NAD+ → Acetoacetyl CoA + H + Nicotinamide adenine dinucleotide reduced  (cytosol)
   Genes: fadB [b3846] or fadJ [b2341]

18. acetyl CoA C acetyltransferase, EC 2.3.1.9
   2 Acetyl CoA ⇌ Acetoacetyl CoA + CoA  (cytosol)
   Genes: atoB [b2224]

19. 3 ketoacyl CoA thiolase, EC 2.3.1.16
   Acetoacetyl CoA + CoA → 2 Acetyl CoA  (cytosol)
   Genes: fadI [b2342] or fadA [b3845]

20. acetyl CoA carboxylase, EC 6.4.1.2
   Acetyl CoA + ATP + Bicarbonate → ADP + H + Malonyl CoA + Phosphate  (cytosol)
   Genes: accA [b0185] and accD [b2316] and accB [b3255] and accC [b3256]

21. Malonyl CoA ACP transacylase, EC 2.3.1.39
   acyl carrier protein + Malonyl CoA ⇌ CoA + Malonyl acyl carrier protein  (cytosol)
   Genes: acpP [b1094] and fabD [b1092]

22. beta ketoacyl ACP synthase, EC 2.3.1.41
   Acetyl ACP + H + Malonyl acyl carrier protein → acyl carrier protein + Acetoacetyl ACP + CO2  (cytosol)
   Genes: fabB [b2323] or fabF [b1095]

23. Acetyl CoA ACP transacylase, EC 2.3.1.38
   acyl carrier protein + Acetyl CoA ⇌ Acetyl ACP + CoA  (cytosol)
   Genes: acpP [b1094] and fabH [b1091]

24. beta ketoacyl ACP synthase 2, EC 2.3.1.180
   Acetyl CoA + H + Malonyl acyl carrier protein → Acetoacetyl ACP + CO2 + CoA  (cytosol)
   Genes: fabH [b1091]

25. Malonyl ACP decarboxylase, EC 2.3.1, 4.1.1.87
   H + Malonyl acyl carrier protein → Acetyl ACP + CO2  (cytosol)
   Genes: fabB [b2323]

26. 3 hydroxyacyl CoA dehydrogenase 3 oxohexanoyl CoA, EC 1.1.1.35
   S 3 Hydroxyhexanoyl CoA + NAD+ → 3 Oxohexanoyl CoA + H + Nicotinamide adenine dinucleotide reduced  (cytosol)
   Genes: fadB [b3846] or fadJ [b2341]

27. 3 ketoacyl CoA thiolase, EC 2.3.1.16
   3 Oxohexanoyl CoA + CoA → Acetyl CoA + Butanoyl CoA  (cytosol)
   Genes: fadA [b3845] or fadI [b2342]

28. 3 hydroxyacyl CoA dehydrogenase 3 oxooctanoyl CoA, EC 1.1.1.35
   S 3 Hydroxyoctanoyl CoA + NAD+ → 3 Oxooctanoyl CoA + H + Nicotinamide adenine dinucleotide reduced  (cytosol)
   Genes: fadJ [b2341] or fadB [b3846]

29. 3 ketoacyl CoA thiolase, EC 2.3.1.16
   3 Oxooctanoyl CoA + CoA → Acetyl CoA + Hexanoyl CoA n C60CoA  (cytosol)
   Genes: fadI [b2342] or fadA [b3845]

30. 3 hydroxyacyl CoA dehydrogenase 3 oxodecanoyl CoA, EC 1.1.1.35
   S 3 Hydroxydecanoyl CoA + NAD+ → 3 Oxodecanoyl CoA + H + Nicotinamide adenine dinucleotide reduced  (cytosol)
   Genes: fadB [b3846] or fadJ [b2341]

31. 3 ketoacyl CoA thiolase, EC 2.3.1.16
   3 Oxodecanoyl CoA + CoA → Acetyl CoA + Octanoyl CoA n C80CoA  (cytosol)
   Genes: fadI [b2342] or fadA [b3845]

32. 3 hydroxyacyl CoA dehydrogenase 3 oxododecanoyl CoA, EC 1.1.1.35
   S 3 Hydroxydodecanoyl CoA + NAD+ → 3 Oxododecanoyl CoA + H + Nicotinamide adenine dinucleotide reduced  (cytosol)
   Genes: fadB [b3846] or fadJ [b2341]

33. 3 ketoacyl CoA thiolase, EC 2.3.1.16
   3 Oxododecanoyl CoA + CoA → Acetyl CoA + Decanoyl CoA n C100CoA  (cytosol)
   Genes: fadI [b2342] or fadA [b3845]

34. 3 hydroxyacyl CoA dehydrogenase 3 oxotetradecanoyl CoA, EC 1.1.1.35
   S 3 Hydroxytetradecanoyl CoA + NAD+ → 3 Oxotetradecanoyl CoA + H + Nicotinamide adenine dinucleotide reduced  (cytosol)
   Genes: fadB [b3846] or fadJ [b2341]

35. 3 ketoacyl CoA thiolase, EC 2.3.1.16
   3 Oxotetradecanoyl CoA + CoA → Acetyl CoA + Dodecanoyl CoA n C120CoA  (cytosol)
   Genes: fadA [b3845] or fadI [b2342]

36. 3 hydroxyacyl CoA dehydrogenase 3 oxohexadecanoyl CoA, EC 1.1.1.35
   S 3 Hydroxyhexadecanoyl CoA + NAD+ → 3 Oxohexadecanoyl CoA + H + Nicotinamide adenine dinucleotide reduced  (cytosol)
   Genes: fadB [b3846] or fadJ [b2341]

37. 3 ketoacyl CoA thiolase, EC 2.3.1.16
   3 Oxohexadecanoyl CoA + CoA → Acetyl CoA + Tetradecanoyl CoA n C140CoA  (cytosol)
   Genes: fadA [b3845] or fadI [b2342]

38. 3 hydroxyacyl CoA dehydrogenase 3 oxooctadecanoyl CoA, EC 1.1.1.35
   S 3 Hydroxyoctadecanoyl CoA + NAD+ → 3 Oxooctadecanoyl CoA + H + Nicotinamide adenine dinucleotide reduced  (cytosol)
   Genes: fadB [b3846] or fadJ [b2341]

39. 3 ketoacyl CoA thiolase, EC 2.3.1.16
   3 Oxooctadecanoyl CoA + CoA → Acetyl CoA + Palmitoyl CoA n C160CoA  (cytosol)
   Genes: fadA [b3845] or fadI [b2342]

40. hexadecenoyl coa cis trans isomerization, EC 5.3.3.8
   Hexadecenoyl CoA n C161CoA → trans Hexadec 2 enoyl CoA  (cytosol)
   Genes: fadB [b3846]

41. Octadecenoyl coa cis trans isomerization, EC 5.3.3.8
   Octadecenoyl CoA n C181CoA → trans Octadec 2 enoyl CoA  (cytosol)
   Genes: fadB [b3846]

42. tetradecenoyl coa cis trans isomerization, EC 5.3.3.8
   Tetradecenoyl CoA n C141CoA → trans Tetradec 2 enoyl CoA  (cytosol)
   Genes: fadB [b3846]

Genes: atoB, accA, accD, accB, accC, fadE, acpP, fabH, fadB, fadJ, fabB, fabF, fadI, fadA, fabD

Subsystem: Membrane Lipid Metabolism